Organism: Homo sapiens
Source: CollecTRI
Content: signed transcription factor to target gene interactions collected from curated and text-mined resources

Activated targets (1):
- SLC2A4 (solute carrier family 2 member 4): TRRUST; PMID 14630949

Transcription factor: SLC2A4RG (SLC2A4 regulator)
